bcl11ab (ZFIN:ZDB-GENE-061009-4)
Organism: Danio rerio
Type: Gene Ontology causal activity model

Annotated activities:
- bcl11ab acts causally upstream of or within brain development [mutant phenotype: PMID 27699255]